Reaction: 1-hexadecanoyl-2-octadecanoyl-sn-glycerol-3-phosphate + choline = Phosphatidylcholine(16:0/18:0) + H2O
Not balanced or not checked.

The same reaction in each source database:
- BiGG: Choline C5H14NO + H+ + 1-hexadecanoyl-2-octadecanoyl-sn-glycerol-3-phosphate = H2O H2O + Phosphatidylcholine(16:0/18:0)

Names: Phospholipase D (16:0/18:0) (phosphatidylcholine)

Source identifiers: BiGG PLDPC_PALM_STC_c
MetaNetX MNXR162168
